Pathway figure: The Methymycin/Pikromycin Biosynthetic Pathway: A Model for Metabolic Diversity in Natural Product Biosynthesis
Paper: The Methymycin/Pikromycin Biosynthetic Pathway: A Model for Metabolic Diversity in Natural Product Biosynthesis. Jeffrey D. Kittendorf, et al. Bioorg Med Chem. ;17(6):2137-2146. PMC2843759, F4

Caption: The pikromycin polyketide synthase is comprised of a single loading module and six elongation modules that span four polypeptide chains (PikAI-PikAIV). Chain elongation through PikAIII followed by thioesterase catalyzed termination results in the 12-membered ring macrolactone product, 10-deoxymethynolide 2, while continued elongation of the polyketide chain produces the 14-membered ring macrolactone, narbonolide 3. Both products undergo further processing via a glycosyltransferase and P450 hydroxylase to yield the methymycin and pikromycin suite of antibiotics. PikAV is a type II thioesterase that functions to remove prematurely decarboxylated extender units from ACP domains. Abbreviations: KS, ketosynthase; AT, acyl transferase; ACP, acyl carrier protein; KR, ketoreductase; DH, dehydratase; ER, enoyl reductase; TE, thioesterase.
